Pcdha7-Pcdhga3 complex
Organism: Mus musculus
Source: CORUM 5.0

Subunits:
1. Pcdha7
2. Pcdhga3